Organism: Homo sapiens
Type: enzyme
EC: 3.1.3.16
General function: Involved in catalytic activity
Domains: PP2C (PF00481)

Reactions
A phosphoprotein + Water = a protein + Phosphate (experimental data)

Associated metabolites
Phosphate; Water

Gene Ontology
Biological process: metabolic process
Function: catalytic activity
Molecular function: phosphoprotein phosphatase activity

References
PMID 15489334, PMID 18669648, PMID 19690332, PMID 16541075, PMID 10574461

Protein: Protein phosphatase 1H (gene PPM1H, UniProt Q9ULR3, HMDBP08924, locus 12q14.1)